Cav1.2 voltage-gated calcium channel complex, CACNA2D1-CACNB4 variant
Organism: Homo sapiens
Complex Portal accession: CPX-8863
Also called: Calcium channel, L type, cardiac muscle complex; Cardiac muscle VGCC complex; Cardiac muscle dihydropyridin receptor complex
Assembly: Heterotetramer

Voltage‐gated calcium channel which reacts to membrane depolarization by opening to allow Ca2+ to move down an electrochemical gradient. The L-type, high voltage-activated Cav1.2 channel is responsible for excitation-contraction (E-C) coupling of cardiac and, to some extent, smooth muscle. It relays an excitatory depolarization in the T-tubular membrane to the calcium release channel in the sarcoplasmatic membrane. More specifically, rapid depolarization-induced conformational changes of the complex stimulates calcium efflux from the sarcoplasmatic reticulum through the Ryanodine 2 complex (CPX-3156) calcium release channel, which subsequently triggers the contractile apparatus until the calcium concentration is reduced again due to re-uptake into the sarcoplasmic reticulum by the Ca2+-ATPase, ATP2A1 (O14983).

Properties: Total molecular mass of 540 kDa. The complex is comprised of two distinct portions, a heart-shaped body and a 'finger' domain extending from a density at the tip ('nose') of the body domain. The transmembrane regions of the alpha1 subunits all share the canonical voltage-gated ion channel fold, consisting of four homologous repeats, each containing six transmembrane helices (S1-S6), are interwoven in a domain-swapped manner. The four sets of S5 and S6 segments enclose the central pore domain, which is responsible for the selective Ca2+ permeation. The S1-S4 segments in each repeat constitute the voltage sensing domains that undergo conformational shifts in response to membrane potential changes, transmitting the electric signals to pore gating. Beta subunits bind via their guanylate kinase domain to the alpha1 subunit, increasing folding of the channels and protecting the channels from endoplasmic reticulum‐associated proteasomal degradation. The alpha2delta subunit produces an additional increase in current density. Calmodulin binds to the Q motif of CACNA1C and acts as a Ca2+ sensor. Ca(2+)/CaM mediates a negative feedback regulation of the channel. CaBP1(Q9NZU7) antagonizes the action of calmodulin by binding to the same sites in the C-terminal domain of CACNA1C.

Gene Ontology: voltage-gated calcium channel activity (GO:0005245); L-type voltage-gated calcium channel complex (GO:1990454); calcium ion transmembrane transport (GO:0070588); positive regulation of muscle contraction (GO:0045933); calcium ion binding (GO:0005509)

Components:
1. CACNB4 (Voltage-dependent L-type calcium channel subunit beta-4, UniProt O00305), 1 copy
2. CACNA2D1 processed chain (Voltage-dependent calcium channel subunit alpha-2/delta-1, UniProt P54289-PRO_0000005001), 1 copy
3. CACNA2D1 processed chain (Voltage-dependent calcium channel subunit alpha-2/delta-1, UniProt P54289-PRO_0000005002), 1 copy
4. CACNA1C (Voltage-dependent L-type calcium channel subunit alpha-1C, UniProt Q13936), 1 copy

Disease: Timothy syndrome is a multi-system disorder characterized by cardiac, hand, facial and neurodevelopmental features that include QT prolongation, webbed fingers and toes, flattened nasal bridge, low-set ears, small upper jaw, thin upper lip, and characteristic features of autism or autistic spectrum disorders. Less than 20 cases have been reported worldwide. Timothy syndrome is caused by mutations in the CACNA1C gene and is inherited as autosomal dominant trait [MONDO:0010979].
Rhea reactions: RHEA:29671
Evidence: biological system reconstruction evidence based on homology evidence used in manual assertion (ECO:0005610)
References: PMID 15111104, PMID 16382099, PMID 16299511, PMID 34072954, PMID 27481713